Reactions of EC class 1.5.8 outside named pathways (BKMS-react)

1. trimethylamine + H2O + oxidized electron-transferring flavoprotein = dimethylamine + formaldehyde + reduced electron-transferring flavoprotein
   enzyme: trimethylamine dehydrogenase (EC 1.5.8.2)
   note: natural substrates, generic, protein
   ids: MetaCyc 1.5.8.2-RXN; BRENDA BS374767
2. dimethylamine + H2O + oxidized electron-transfer flavoprotein + H+ = formaldehyde + methylamine + reduced electron-transfer flavoprotein
   enzyme: dimethylamine dehydrogenase (EC 1.5.8.1)
   note: natural substrates, generic, protein
   ids: MetaCyc 1.5.8.1-RXN
3. N,N-dimethylglycine + H2O + oxidized electron-transfer flavoprotein + H+ = sarcosine + formaldehyde + reduced electron-transfer flavoprotein
   enzyme: dimethylglycine dehydrogenase (EC 1.5.8.4)
   note: natural substrates, generic, protein
   ids: MetaCyc RXN-22707
4. N,N-dimethylglycine + H2O + FAD = sarcosine + formaldehyde + FADH2
   enzyme: dimethylglycine dehydrogenase (EC 1.5.8.4)
   note: natural substrates
   ids: BRENDA BS371046
5. 5,10-methenyltetrahydrofolate + FADH2 = 5,10-methylene tetrahydrofolate + FAD
   enzyme: dimethylglycine dehydrogenase (EC 1.5.8.4)
   note: natural substrates
   ids: BRENDA BS370811
6. N,N-dimethylglycine + electron-transfer flavoprotein + H2O = sarcosine + formaldehyde + reduced electron-transfer flavoprotein
   enzyme: dimethylglycine dehydrogenase (EC 1.5.8.4)
   note: natural substrates
   ids: BRENDA BS440333
7. trimethylamine + H2O + FMN = dimethylamine + formaldehyde + FMNH2
   enzyme: trimethylamine dehydrogenase (EC 1.5.8.2)
   note: natural substrates
   ids: BRENDA BS371196
8. trimethylamine + H2O + electron acceptor = dimethylamine + formaldehyde + reduced electron acceptor
   enzyme: trimethylamine dehydrogenase (EC 1.5.8.2)
   note: natural substrates, generic
   ids: BRENDA BS260047
9. diethylmethylamine + H2O + electron acceptor = diethylamine + formaldehyde + reduced electron acceptor
   enzyme: trimethylamine dehydrogenase (EC 1.5.8.2)
   note: natural substrates, generic
   ids: BRENDA BS260046
10. sarcosine + H2O + electron-transfer flavoprotein = glycine + formaldehyde + reduced electron-transfer flavoprotein
   enzyme: sarcosine dehydrogenase (EC 1.5.8.3)
   note: natural substrates
   ids: BRENDA BS425031
11. sarcosine + acceptor + H2O = glycine + formaldehyde + reduced acceptor
   enzyme: sarcosine dehydrogenase (EC 1.5.8.3); dimethylglycine dehydrogenase (EC 1.5.8.4)
   note: natural substrates, generic
   ids: BRENDA BS259379
12. N,N-dimethylglycine + tetrahydropteroylpentaglutamate + acceptor = sarcosine + 5,10-methylene tetrahydropteroylpentaglutamate + reduced acceptor
   enzyme: dimethylglycine dehydrogenase (EC 1.5.8.4)
   note: natural substrates, generic
   ids: BRENDA BS370178